Hydrogen sulfide biosynthesis, signalling and regulation
Do nitric oxide, carbon monoxide and hydrogen sulfide really qualify as ‘gasotransmitters’ in bacteria?. Lauren K. Wareham, et al. Biochem Soc Trans. 2018 Oct 19;46(5):1107-1118. PMC6195638, F3

As described in the text, H2S is synthesised by diverse pathways from cysteine and cystathionine, but also readily permeates membranes in the unionised form. Specific H2S synthesis enzymes include cystathionine-β-synthase (CBS), cystathionine-γ-synthase (CSE) and the 3-mercaptopyruvate sulfurtransferase/cysteine aminotransferase (3-MST/CAT) pathway. Persulfides (e.g. CysSSR) are key to H2S signalling pathways. CstR is a persulfide-sensing sulfide stress-response regulator in S. aureus.

Possible Mus musculus genes, matched automatically to the figure's text: hs, Cbs, hsh, Cat
